Alteration, lipid metabolism
Key event 1060, AOP-Wiki

Level of organisation: Cellular
Cell type: eukaryotic cell
Component: process lipid metabolic process (GO:0006629), action abnormal
Upstream events: Increased, PPAR-alpha activation; Decreased, PPAR-gamma activation
Downstream events: General Apoptosis
Taxa (evidence): human, mouse, rat
Life stages: All life stages
Sex: Unspecific

Part of:
- PPARalpha activation leading to pancreatic acinar tumors in the rat and mouse (AOP 166, as key event)
- Reactive Oxygen (ROS) formation leads to cancer via Peroxisome proliferation-activated receptor (PPAR) pathway (AOP 513, as key event)

How it works:
Lipids are important molecules for efficient energy storage, in addition to roles as signaling molecules and basic building blocks in organisms. In addition to energy release, lipid metabolism affects the amount of stored fat. Alteration of lipid metabolism reflects a disruption of normal function, as evidenced by changes in gene expression, enzyme levels, break-down products, or fat content. Peroxisome proliferation-activated receptors pathways (and associated genes and proteins) are commonly monitored for downstream effects on lipid metabolism (Luquet et al. 2005; Den Broeder et al. 2015; Chamorro-Garcia et al. 2018; Venezia et al. 2021).

How it is measured or detected:
Changes in lipid metabolism can be detected by examining organism fat content, or by examination of organs (ex. stomach, liver, intestines) for break-down products (ex. proteins) or changes in gene expression.

Taxonomic applicability:
Life Stage: All life stages.
Sex: Applies to both males and females.
Taxonomic: Appears to be present broadly, with representative studies in mammals.

References:
Chamorro-Garcia, R., Shoucri, B.M., Willner, S., Kach, H., Janesick, A., and Blumberg, B. 2018. Effect of perinatal exposure to dibutyltin chloride on fat and glucose metabolism in mice, and molecular mechanisms, in vitro. Environmental Health Perspectives 126: 057006.
Den Broeder, M.J., Kopylova, V.A., Kamminga, L.M. Legler, J. 2015. Zebrafish as a model to study the role of peroxisome proliferating-activated receptors in adipogenesis and obesity. PPAR Research 2015: 358029.
Luquet, S., Gaudel, C., Holst, D., Lopez-Soriano, J., Jehl-Pietri, C., Fredenrich, A., and Grimaldi, P.A. 2005. Roles of PPAR delta in lipid absorption and metabolism: A new target for the treatment of type 2 diabetes. Biochimica and Biophysica Acta 1740: 313-317.
Venezia, O., Islam, S., Cho, C., Timme-Laragy, A.R., and Sant, K.E. 2021. Modulation of PPAR signaling disrupts pancreas development in the zebrafish, Danio rerio. Toxicology and Applied Pharmacology 426: 115653.